Candidate Homo sapiens genes, from OCR of the figure and alias matching: C1QB, C5, C1QA, C3, C1R, C1S, C1QC

Caption: Biosynthesis of (S)-3-chloro-4,5-dihydroxy-β-phenylalanine moiety (3) of C-1027 (1, boxed). (A) A sub-cluster of genes within the C-1027 gene cluster that encode biosynthetic proteins for 3 production and (B) proposed biosynthetic pathway for 3 from L-α-tyrosine (2) and structures of 1 and engineered analogs 7, 8, and 9.
Paper: Regiospecific Chlorination of (S)-β-Tyrosyl-S-Carrier Protein Catalyzed by SgcC3 in the Biosynthesis of the Enediyne Antitumor Antibiotic C-1027. Shuangjun Lin, et al. J Am Chem Soc. ;129(41):12432-12438. PMC2631410, F2
Pathway figure: Biosynthesis of (S)-3-chloro-4,5-dihydroxy-Beta-phenylalanine moiety (3) of C-1027 (1, boxed)
